Relations of Homo sapiens HLA-B in Comparative Toxicogenomics Database, through Pathway Commons
This database curates links between chemicals and genes. Its gene-to-gene pairs are inferred by rule, often only because both genes are linked to the same chemical, so the cited papers may not show a direct effect.

HLA-B changes the state of IFNG [PMID 23541086]; IL13 [PMID 23541086]; IL1B [PMID 36423715]; TNF [PMID 23541086, 36423715].
HLA-B controls expression of MYD88 [PMID 36423715]; NFKBIA [PMID 36423715]; PDCD1 [PMID 34606953]; PSMB8 [PMID 36423715]; PSMB9 [PMID 36423715]; RELA [PMID 36423715]; TAP1 [PMID 36423715]; TLR2 [PMID 36423715]; TLR4 [PMID 36423715].
HLA-B has its expression controlled by NOG [PMID 27188386].
HLA-B is affected by 17beta-estradiol [PMID 19619570]; 2,2,2-trichloroethanol [PMID 36423715]; 2,3,7,8-tetrachlorodibenzodioxine [PMID 19619570, 20106945, 21632981]; 4,4'-sulfonyldiphenol [PMID 34186270]; 4-(ethoxymethylene)-2-phenyloxazol-5-one [PMID 17374397]; Aflatoxin G1 [PMID 20381597]; Arsenic Trioxide [PMID 15725085, 15761015, 15894607, 19128835]; Copper [PMID 24690739]; N(alpha)-methyl-L-tryptophan [PMID 31054353]; Omeprazole [PMID 25811541]; Selenium [PMID 19244175]; Vitamin E [PMID 19244175]; aldehyde [PMID 25014914]; all-trans-retinoic acid [PMID 15894607, 17218384, 33167477]; amoxicillin [PMID 25811541]; belinostat [PMID 27188386]; benzo[a]pyrene [PMID 27901495]; benzo[a]pyrene diol epoxide I [PMID 20018196]; bisphenol A [PMID 30903817, 34186270]; brinzolamide [PMID 25811541]; butanal [PMID 26079696]; butyric acid [PMID 34581912]; cadmium atom [PMID 24376830]; cefadroxil [PMID 25811541]; cobalt dichloride [PMID 19320972, 19376846].
HLA-B is affected by diltiazem [PMID 25811541]; disulfiram [PMID 24690739]; diuron [PMID 35967413]; dorsomorphin [PMID 27188386]; doxorubicin [PMID 29803840]; doxycycline [PMID 25811541]; entinostat [PMID 27188386]; erythromycin A [PMID 25811541]; ethylparaben [PMID 37690743]; etoposide [PMID 25811541]; eugenol [PMID 17374397]; furosemide [PMID 25811541]; hydralazine [PMID 17183730]; ifosfamide [PMID 25811541]; irinotecan [PMID 18927307]; ivermectin [PMID 32959892]; lipopolysaccharide [PMID 30501627]; lithocholic acid [PMID 8196671]; lomefloxacin [PMID 25811541]; methylarsonous acid [PMID 24625837]; methylmercury chloride [PMID 28001369]; metolazone [PMID 25811541]; minocycline [PMID 25811541]; nickel sulfate [PMID 17374397]; ochratoxin A [PMID 29098329].
HLA-B is affected by paracetamol [PMID 26690555]; pentanal [PMID 26079696]; phenylmercury acetate [PMID 26272509, 27188386]; piroxicam [PMID 25811541]; propanal [PMID 26079696]; pyrrolidine dithiocarbamate [PMID 36423715]; quercetin [PMID 20386467]; sodium arsenite [PMID 20050688, 25879800]; sulforaphane [PMID 31838189]; sulindac [PMID 25811541]; sunitinib [PMID 31533062]; tamoxifen [PMID 25811541]; temozolomide [PMID 31758290]; tert-butyl hydroperoxide [PMID 15336504]; thimerosal [PMID 27188386]; trichostatin A [PMID 24935251, 27188386]; valproic acid [PMID 17183730, 19101580, 23179753, 24383497, 24935251, 25979313 and 4 more]; vancomycin [PMID 25811541]; vorinostat [PMID 27188386]; zidovudine [PMID 25811541].